cholate + NAD(+) = 7alpha,12alpha-dihydroxy-3-oxo-5beta-cholan-24-oate + NADH + H(+)
Rhea reaction RHEA:47524

Left side:
- cholate: CHEBI:29747; formula C24H39O5, charge -1; SMILES C[C@H](CCC(=O)[O-])[C@H]1CC[C@H]2[C@@H]3[C@H](O)C[C@@H]4C[C@H](O)CC[C@]4(C)[C@H]3C[C@H](O)[C@]12C
- NAD(+) [NAD(1−)]: CHEBI:57540; formula C21H26N7O14P2, charge -1; SMILES NC(=O)c1ccc[n+]([C@@H]2O[C@H](COP(=O)([O-])OP(=O)([O-])OC[C@H]3O[C@@H](n4cnc5c(N)ncnc54)[C@H](O)[C@@H]3O)[C@@H](O)[C@H]2O)c1
Right side:
- 7alpha,12alpha-dihydroxy-3-oxo-5beta-cholan-24-oate [7α,12α-dihydroxy-3-oxo-5β-cholan-24-oate]: CHEBI:87736; formula C24H37O5, charge -1; SMILES C[C@H](CCC(=O)[O-])[C@H]1CC[C@H]2[C@@H]3[C@H](O)C[C@@H]4CC(=O)CC[C@]4(C)[C@H]3C[C@H](O)[C@]12C
- NADH [NADH(2−)]: CHEBI:57945; formula C21H27N7O14P2, charge -2; SMILES NC(=O)C1=CN([C@@H]2O[C@H](COP(=O)([O-])OP(=O)([O-])OC[C@H]3O[C@@H](n4cnc5c(N)ncnc54)[C@H](O)[C@@H]3O)[C@@H](O)[C@H]2O)C=CC1
- H(+) [hydron]: CHEBI:15378; formula H, charge 1; SMILES [H+]
Reaction SMILES (left to right): [H][C@@]12C[C@H](O)CC[C@]1(C)[C@@]1([H])C[C@H](O)[C@@]3(C)[C@@]([H])(CC[C@]3([H])[C@H](C)CCC(=O)[O-])[C@]1([H])[C@H](O)C2.NC(=O)C1=CC=C[N+]([C@@H]2O[C@H](COP(=O)([O-])OP(=O)([O-])OC[C@H]3O[C@@H](N4C=NC5=C4N=CN=C5N)[C@H](O)[C@@H]3O)[C@@H](O)[C@H]2O)=C1>>[H][C@@]12CC(=O)CC[C@]1(C)[C@@]1([H])C[C@H](O)[C@@]3(C)[C@@]([H])(CC[C@]3([H])[C@H](C)CCC(=O)[O-])[C@]1([H])[C@H](O)C2.NC(=O)C1=CN([C@@H]2O[C@H](COP(=O)([O-])OP(=O)([O-])OC[C@H]3O[C@@H](N4C=NC5=C4N=CN=C5N)[C@H](O)[C@@H]3O)[C@@H](O)[C@H]2O)C=CC1.[H+]
Status: approved, chemically balanced.
Gene Ontology function: GO:0003954 NADH dehydrogenase activity
Cross-references: MetaCyc RXN-11471
Specific form of: A + NADH + H(+) = AH2 + NAD(+) (RHEA:11356)

Enzymes curated in Swiss-Prot (1 proteins, 1 organisms):
- Eggerthella lenta (strain ATCC 25559 / DSM 2243 / CCUG 17323 / JCM 9979 / KCTC 3265 / NCTC 11813 / VPI 0255 / 1899 B) (Eubacterium lentum): Elen_0690, 3alpha-hydroxysteroid dehydrogenase (C8WMP0; physiological direction left-to-right; experimental; PMID:26192599)

Literature: PMID:26192599
